RHEA:47448: (5Z)-tetradecenoyl-CoA + oxidized [electron-transfer flavoprotein] + H(+) = (2E,5Z)-tetradecadienoyl-CoA + reduced [electron-transfer flavoprotein]

Left side:
- (5Z)-tetradecenoyl-CoA [(5Z)-tetradecenoyl-CoA(4−)]: CHEBI:84650; formula C35H56N7O17P3S, charge -4; SMILES CCCCCCCC/C=C\CCCC(=O)SCCNC(=O)CCNC(=O)[C@H](O)C(C)(C)COP(=O)([O-])OP(=O)([O-])OC[C@H]1O[C@@H](n2cnc3c(N)ncnc32)[C@H](O)[C@@H]1OP(=O)([O-])[O-]
- oxidized [electron-transfer flavoprotein]: GENERIC:10685; reactive part FAD (CHEBI:57692)
- H(+) [hydron]: CHEBI:15378; formula H, charge 1; SMILES [H+]
Right side:
- (2E,5Z)-tetradecadienoyl-CoA [(2E,5Z)-tetradecadienoyl-CoA(4−)]: CHEBI:87701; formula C35H54N7O17P3S, charge -4; SMILES CCCCCCCC/C=C\C/C=C/C(=O)SCCNC(=O)CCNC(=O)[C@H](O)C(C)(C)COP(=O)([O-])OP(=O)([O-])OC[C@H]1O[C@@H](n2cnc3c(N)ncnc32)[C@H](O)[C@@H]1OP(=O)([O-])[O-]
- reduced [electron-transfer flavoprotein]: GENERIC:10686; reactive part FADH2 (CHEBI:58307)
Reaction SMILES (left to right): CCCCCCCC/C=C\CCCC(=O)SCCNC(=O)CCNC(=O)[C@H](O)C(C)(C)COP(=O)([O-])OP(=O)([O-])OC[C@H]1O[C@@H](N2C=NC3=C2N=CN=C3N)[C@H](O)[C@@H]1OP(=O)([O-])[O-].CC1=CC2=C(C=C1C)N(C[C@H](O)[C@H](O)[C@H](O)COP(=O)([O-])OP(=O)([O-])OC[C@H]1O[C@@H](N3C=NC4=C3N=CN=C4N)[C@H](O)[C@@H]1O)C1=NC(=O)[N-]C(=O)C1=N2.[H+]>>CCCCCCCC/C=C\C/C=C/C(=O)SCCNC(=O)CCNC(=O)[C@H](O)C(C)(C)COP(=O)([O-])OP(=O)([O-])OC[C@H]1O[C@@H](N2C=NC3=C2N=CN=C3N)[C@H](O)[C@@H]1OP(=O)([O-])[O-].CC1=CC2=C(C=C1C)N(C[C@H](O)[C@H](O)[C@H](O)COP(=O)([O-])OP(=O)([O-])OC[C@H]1O[C@@H](N3C=NC4=C3N=CN=C4N)[C@H](O)[C@@H]1O)C1=C(N2)C(=O)NC(=O)N1
Status: approved, chemically balanced.
Gene Ontology function: GO:0004466 long-chain fatty acyl-CoA dehydrogenase activity
Specific form of: a long-chain 2,3-saturated fatty acyl-CoA + oxidized [electron-transfer flavoprotein] + H(+) = a long-chain (2E)-enoyl-CoA + reduced [electron-transfer flavoprotein] (RHEA:17721)

Enzymes curated in Swiss-Prot (13 proteins, 6 organisms):
- Rattus norvegicus (Rat): Acad9, Complex I assembly factor ACAD9, mitochondrial (B1WC61; physiological direction left-to-right; by similarity); Acadl, Long-chain specific acyl-CoA dehydrogenase, mitochondrial (P15650; physiological direction left-to-right; experimental; PMID:15466478, PMID:3968063); Acadvl, Very long-chain specific acyl-CoA dehydrogenase, mitochondrial (P45953; physiological direction left-to-right; by similarity)
- Bos taurus (Bovine): ACADVL, Very long-chain specific acyl-CoA dehydrogenase, mitochondrial (P48818; physiological direction left-to-right; by similarity)
- Homo sapiens (Human): ACADL, Long-chain specific acyl-CoA dehydrogenase, mitochondrial (P28330; physiological direction left-to-right; by similarity); ACADVL, Very long-chain acyl-CoA dehydrogenase, mitochondrial (P49748; physiological direction left-to-right; curator inference; PMID:17564966); ACAD9, Complex I assembly factor ACAD9, mitochondrial (Q9H845; physiological direction left-to-right; curator inference; PMID:16020546, PMID:17564966)
- Macaca fascicularis (Crab-eating macaque) (Cynomolgus monkey): ACADL, Long-chain specific acyl-CoA dehydrogenase, mitochondrial (Q60HI0; physiological direction left-to-right; by similarity); ACADVL, Very long-chain specific acyl-CoA dehydrogenase, mitochondrial (Q8HXY7; physiological direction left-to-right; by similarity)
- Mus musculus (Mouse): Acadvl, Very long-chain specific acyl-CoA dehydrogenase, mitochondrial (P50544; physiological direction left-to-right; by similarity); Acadl, Long-chain specific acyl-CoA dehydrogenase, mitochondrial (P51174; physiological direction left-to-right; by similarity); Acad9, Complex I assembly factor ACAD9, mitochondrial (Q8JZN5; physiological direction left-to-right; by similarity)
- Sus scrofa (Pig): ACADL, Long-chain specific acyl-CoA dehydrogenase, mitochondrial (P79274; physiological direction left-to-right; by similarity)

Literature: PMID:15466478
